Organism: Paraburkholderia phytofirmans (strain DSM 17436 / LMG 22146 / PsJN) (Burkholderia phytofirmans)

Sub-pathway: D-ribose 5-phosphate from D-ribulose 5-phosphate (non-oxidative stage)
Step 1 of 1: Ribose-5-phosphate isomerase A, gene rpiA (Bphyt_1709), UniProt B2T3F4, EC 5.3.1.6
  aldehydo-D-ribose 5-phosphate = D-ribulose 5-phosphate [RHEA:14657]
  Function: Catalyzes the reversible conversion of ribose-5-phosphate to ribulose 5-phosphate.
  Evidence for the pathway: by sequence model

Sub-pathway: D-glyceraldehyde 3-phosphate and beta-D-fructose 6-phosphate from D-ribose 5-phosphate and D-xylulose 5-phosphate (non-oxidative stage)
Step 2 of 3: Transaldolase, gene tal (Bphyt_1228), UniProt B2T236, EC 2.2.1.2
  D-sedoheptulose 7-phosphate + D-glyceraldehyde 3-phosphate = D-erythrose 4-phosphate + beta-D-fructose 6-phosphate [RHEA:17053]
  Location: Cytoplasm
  Evidence for the pathway: by sequence model

Pathway: pentose phosphate pathway (carbohydrate degradation) in Paraburkholderia phytofirmans (strain DSM 17436 / LMG 22146 / PsJN) (Burkholderia phytofirmans).
